Organism: Homo sapiens
Category: Metabolite Pathway / Drug Action

Reactions:
1. Transport: Ethanol [Cytoplasm] => Ethanol [Endoplasmic Reticulum Lumen]
2. Hydrogen peroxide + Ethanol => Acetaldehyde + 2 Water; catalysed by Catalase (CAT); EC 1.11.1.6; in Peroxisome
3. Transport: Acetaldehyde [Endoplasmic Reticulum Lumen] => Acetaldehyde [Cytoplasm]
4. Water + Acetaldehyde + NAD => Acetic acid + NADH + Hydrogen Ion; catalysed by Aldehyde dehydrogenase X, mitochondrial (ALDH1B1), Aldehyde dehydrogenase, mitochondrial (ALDH2); EC 1.2.1.3; in Mitochondrial Matrix
5. Transport: Acetic acid => Acetic acid; in Cytoplasm
6. Coenzyme A [Mitochondrial Matrix] + Adenosine triphosphate [Cytoplasm] + Acetic acid [Mitochondrial Matrix] => Adenosine monophosphate [Cytoplasm] + Acetyl-CoA [Mitochondrial Matrix] + Pyrophosphate [Mitochondrial Matrix]; catalysed by Acetyl-coenzyme A synthetase, cytoplasmic (ACSS2) in Cytoplasm, Acetyl-coenzyme A synthetase 2-like, mitochondrial (ACSS1) in Mitochondrial Matrix; EC 6.2.1.1
7. Oxygen + Ethanol + NADPH => Water + Acetaldehyde + NADP; catalysed by Cytochrome P450 2E1 (CYP2E1); in Endoplasmic Reticulum Membrane
8. Ethanol + NAD => Hydrogen Ion + NADH + Acetaldehyde; catalysed by Alcohol dehydrogenase 1B (ADH1B); EC 1.1.1.1; in Cytoplasm
9. L-Tyrosine => Tyramine + Carbon dioxide; catalysed by Aromatic-L-amino-acid decarboxylase (DDC); EC 4.1.1.28; in Cytosol
10. Oxygen + Tyramine + Water => Homovanillin + Ammonia + Hydrogen peroxide; catalysed by Amiloride-sensitive amine oxidase [copper-containing] (AOC1); EC 1.4.3.22; in Cytosol
11. Homovanillin + NADP + Water => NADPH + p-Hydroxyphenylacetic acid; catalysed by Aldehyde dehydrogenase, dimeric NADP-preferring (ALDH3A1); EC 1.2.1.5; in Cytosol
12. Water + Homovanillin + NAD => Homovanillic acid + Hydrogen Ion + NADH; catalysed by Aldehyde dehydrogenase, dimeric NADP-preferring (ALDH3A1); EC 1.2.1.5; in Cytoplasm
13. Oxygen + Tyramine + Water => Homovanillin + Ammonia + Hydrogen peroxide; catalysed by Amine oxidase [flavin-containing] A (MAOA); EC 1.4.3.4; in Cytosol
14. Oxygen + Tyramine => Water + Dopamine; catalysed by Tyrosinase (TYR); EC 1.14.18.1; in Cell Membrane
15. Oxygen + Dopamine + Water => 3,4-Dihydroxyphenylacetaldehyde + Ammonia + Hydrogen peroxide; catalysed by Amine oxidase [flavin-containing] A (MAOA); EC 1.4.3.4; in Mitochondrial Outer Membrane
16. Water + NAD + 3,4-Dihydroxyphenylacetaldehyde => Hydrogen Ion + 3,4-Dihydroxybenzeneacetic acid + NADH; catalysed by 3,4-Dihydroxyphenylacetaldehyde (HAAO); EC 1.13.11.6; in Cytoplasm
17. 3,4-Dihydroxybenzeneacetic acid + Guaiacol => Homovanillic acid + Pyrocatechol; catalysed by Catechol O-methyltransferase (COMT); EC 2.1.1.6; in Cytoplasm
18. Dopamine + Guaiacol => 3-Methoxytyramine + Pyrocatechol; catalysed by Catechol O-methyltransferase (COMT); EC 2.1.1.6; in Cytoplasm
19. 3-Methoxytyramine + Oxygen + Water => Ammonia + Hydrogen peroxide + Homovanillin; catalysed by Amine oxidase [flavin-containing] A (MAOA); EC 1.4.3.4; in Mitochondrial Outer Membrane
20. Oxygen + Ascorbic acid + Dopamine => Norepinephrine + Dehydroascorbic acid + Water; catalysed by Dopamine beta-hydroxylase (DBH); EC 1.14.17.1; in Cell Membrane
21. Norepinephrine + Oxygen + Water => Ammonia + Hydrogen peroxide + 3,4-Dihydroxymandelaldehyde; catalysed by Amine oxidase [flavin-containing] A (MAOA); EC 1.4.3.4; in Cytosol
22. NAD + 3,4-Dihydroxymandelaldehyde => 3,4-Dihydroxyphenylglycol + NADH; catalysed by Alcohol dehydrogenase 1A (ADH1A); EC 1.1.1.1; in Cytosol
23. 3,4-Dihydroxyphenylglycol + Guaiacol => Vanylglycol + Pyrocatechol; catalysed by Catechol O-methyltransferase (COMT); EC 2.1.1.6; in Cytosol
24. NAD + 3,4-Dihydroxymandelaldehyde + Water => 3,4-Dihydroxymandelic acid + Hydrogen Ion + NADH; catalysed by Aldehyde dehydrogenase, dimeric NADP-preferring (ALDH3A1); EC 1.2.1.5; in Cytosol
25. 3,4-Dihydroxymandelic acid + Guaiacol => Pyrocatechol + Vanillylmandelic acid; catalysed by Catechol O-methyltransferase (COMT); EC 2.1.1.6; in Cytosol
26. Norepinephrine + Guaiacol => Normetanephrine + Pyrocatechol; catalysed by Catechol O-methyltransferase (COMT); EC 2.1.1.6; in Cytosol
27. Oxygen + Normetanephrine + Water => Ammonia + Hydrogen peroxide + 3-Methoxy-4-hydroxyphenylglycolaldehyde; catalysed by Amine oxidase [flavin-containing] A (MAOA); EC 1.4.3.4; in Cytosol
28. NADP + 3-Methoxy-4-hydroxyphenylglycolaldehyde + Water => Vanillylmandelic acid + NADPH; catalysed by Aldehyde dehydrogenase, dimeric NADP-preferring (ALDH3A1); EC 1.2.1.5; in Cytosol
29. Norepinephrine + S-Adenosylmethionine => S-Adenosylhomocysteine + Epinephrine; catalysed by Phenylethanolamine N-methyltransferase (PNMT); EC 2.1.1.28; in Cytosol
30. Oxygen + Epinephrine + Water => Methylamine + Hydrogen peroxide + 3,4-Dihydroxymandelaldehyde; catalysed by Amine oxidase [flavin-containing] A (MAOA); EC 1.4.3.4; in Cytosol
31. Epinephrine + Guaiacol => Pyrocatechol + Metanephrine; catalysed by Catechol O-methyltransferase (COMT); EC 2.1.1.6; in Cytosol
32. Oxygen + Metanephrine + Water => Ammonia + Hydrogen peroxide + 3-Methoxy-4-hydroxyphenylglycolaldehyde; catalysed by Amine oxidase [flavin-containing] A (MAOA); EC 1.4.3.4; in Cytosol
33. Tyramine + Oxygen => Water + L-Dopa; catalysed by Tyrosinase (TYR); EC 1.14.18.1; in Melanosome Membrane
34. Oxygen + 2 L-Dopa => 2 Dopaquinone + 2 Water; catalysed by Tyrosinase (TYR); EC 1.14.18.1; in Cytosol
35. Dopaquinone => Leucodopachrome
36. Leucodopachrome => L-Dopachrome; in Cytosol
37. L-Dopachrome => 5,6-Dihydroxyindole-2-carboxylic acid; catalysed by L-dopachrome tautomerase (DCT); EC 5.3.3.12; in Cytosol
38. Oxygen + 2 5,6-Dihydroxyindole-2-carboxylic acid => Melanin + Water; catalysed by Tyrosinase (TYR); EC 1.14.18.1; in Cytosol
39. Oxygen + L-Dopachrome => 5,6-Dihydroxyindole + Water; catalysed by Tyrosinase (TYR); EC 1.14.18.1; in Cytosol
40. Oxygen + 5,6-Dihydroxyindole => Indole-5,6-quinone + Water; catalysed by Tyrosinase (TYR); EC 1.14.18.1; in Cytosol
41. Indole-5,6-quinone => Melanin; in Cytosol
42. Oxygen + L-Dopa + Tetrahydrobiopterin => 4a-Hydroxytetrahydrobiopterin + Dopamine; catalysed by Aromatic-L-amino-acid decarboxylase (DDC); EC 4.1.1.28; in Cytosol
43. Oxoglutaric acid + L-Tyrosine <=> 4-Hydroxyphenylpyruvic acid + L-Glutamic acid; in Cytosol
44. 4-Hydroxyphenylpyruvic acid => 2-Hydroxy-3-(4-hydroxyphenyl)propenoic acid; catalysed by Macrophage migration inhibitory factor (MIF); in Cytosol
45. 4-Hydroxyphenylpyruvic acid + Oxygen => Carbon dioxide + Homogentisic acid; in Cytosol
46. Oxygen + Homogentisic acid => Maleylacetoacetic acid; catalysed by Homogentisate 1,2-dioxygenase (HGD); EC 1.13.11.5; in Cytosol
47. Maleylacetoacetic acid => 4-Fumarylacetoacetic acid; catalysed by Maleylacetoacetate isomerase (GSTZ1); in Cytosol
48. 4-Fumarylacetoacetic acid + Water => Acetoacetic acid + Fumaric acid; catalysed by Fumarylacetoacetase (FAH); EC 3.7.1.2; in Cytosol
49. L-Aspartic acid + Oxoglutaric acid => Oxalacetic acid + L-Glutamic acid; catalysed by Aspartate aminotransferase, cytoplasmic (GOT1); in Cytosol

Regulation:
Inhibition (-): Disulfiram [Cytosol]; Dopamine beta-hydroxylase (DBH) [Cytosol]; Disulfiram inhibition of Dopamine beta-hydroxylase
Inhibition (-): Disulfiram [Mitochondrion]; Aldehyde dehydrogenase X, mitochondrial (ALDH1B1) [Mitochondrion]; Disulfiram inhibition of Aldehyde dehydrogenase X, mitochondrial

Linked pathways:
Disulfiram inhibition of Dopamine beta-hydroxylase; Disulfiram inhibition of Aldehyde dehydrogenase X, mitochondrial; Thyroid Hormone Synthesis (SMP0000716) via L-Tyrosine; Phenylalanine and Tyrosine Metabolism (SMP0000008) via L-Tyrosine

Proteins:
Amiloride-sensitive amine oxidase [copper-containing] (AOC1, P19801); Phenylethanolamine N-methyltransferase (PNMT, P11086); Amine oxidase [flavin-containing] A (MAOA, P21397); Homogentisate 1,2-dioxygenase (HGD, Q93099); Maleylacetoacetate isomerase (GSTZ1, O43708); Cytochrome P450 2E1 (CYP2E1, P05181); Catalase (CAT, P04040); Acetyl-coenzyme A synthetase 2-like, mitochondrial (ACSS1, Q9NUB1); 3-hydroxyanthranilate 3,4-dioxygenase (HAAO, P46952); Tyrosinase (TYR, P14679); Macrophage migration inhibitory factor (MIF, P14174); Catechol O-methyltransferase (COMT, P21964); Aspartate aminotransferase, cytoplasmic (GOT1, P17174); Aromatic-L-amino-acid decarboxylase (DDC, P20711); Aldehyde dehydrogenase, mitochondrial (ALDH2, P05091); Aldehyde dehydrogenase, dimeric NADP-preferring (ALDH3A1, P30838); Aldehyde dehydrogenase X, mitochondrial (ALDH1B1, P30837); Acetyl-coenzyme A synthetase, cytoplasmic (ACSS2, Q9NR19); Dopamine beta-hydroxylase (DBH, P09172); Fumarylacetoacetase (FAH, P16930); L-dopachrome tautomerase (DCT, P40126); Alcohol dehydrogenase 1A (ADH1A, P07327); Alcohol dehydrogenase 1B (ADH1B, P00325)

Metabolites:
2-Hydroxy-3-(4-hydroxyphenyl)propenoic acid; 3,4-Dihydroxybenzeneacetic acid; 3,4-Dihydroxymandelaldehyde; 3,4-Dihydroxymandelic acid; 3,4-Dihydroxyphenylacetaldehyde; 3,4-Dihydroxyphenylglycol; 3-Methoxy-4-hydroxyphenylglycolaldehyde; 3-Methoxytyramine; 4-Fumarylacetoacetic acid; 4-Hydroxyphenylpyruvic acid; 4a-Hydroxytetrahydrobiopterin; 5,6-Dihydroxyindole; 5,6-Dihydroxyindole-2-carboxylic acid; Acetaldehyde; Acetic acid; Acetoacetic acid; Acetyl-CoA; Adenosine monophosphate; Adenosine triphosphate; Ammonia; Ascorbic acid; Carbon dioxide; Coenzyme A; Dehydroascorbic acid; Disulfiram; Dopamine; Dopaquinone; Epinephrine; Ethanol; Fumaric acid; Guaiacol; Homogentisic acid; Homovanillic acid; Homovanillin; Hydrogen Ion; Hydrogen peroxide; Indole-5,6-quinone; L-Aspartic acid; L-Dopa; L-Dopachrome; L-Glutamic acid; L-Tyrosine; Leucodopachrome; Maleylacetoacetic acid; Melanin; Metanephrine; Methylamine; NAD; NADH; NADP; NADPH; Norepinephrine; Normetanephrine; Oxalacetic acid; Oxoglutaric acid; Oxygen; Pyrocatechol; Pyrophosphate; S-Adenosylhomocysteine; S-Adenosylmethionine; Tetrahydrobiopterin; Tyramine; Vanillylmandelic acid; Vanylglycol; Water; p-Hydroxyphenylacetic acid

Description:
Disulfiram is a drug used in the treatment of cocaine addiction and chronic alcoholism. With regards to cocaine addiction, cocaine inhibits dopamine reuptake by blocking dopamine transporter 1 (DAT1). This increases dopamine concentrations in the synapse and dopamine binding to its receptors induces euphoria. Disulfiram inhibits dopamine beta-hydroxylase, which metabolizes dopamine into norepinephrine. This causes more dopamine to accumulate in the axon terminal and more dopamine is released. When used concomitantly with cocaine, this causes an extremely high concentration of dopamine in the synapse that does not increase the euphoric effects of cocaine, but rather induces an unpleasant sensation of anxiety. This serves to discourage the patient from using cocaine while taking disulfiram. Disulfiram can prevent alcohol metabolism by inhibiting acetaldehyde dehydrogenase in mitochondria, which lead to increased level of acetaldehyde, and eventually result in hangover (e.g. flushing, vomiting, headache, etc.) as the main symptoms. Therefore, disulfiram is not suggested to take while patient consuming alcohol.

References:
PMID 19720750, PMID 19636162, PMID 10490716, PMID 15164053, PMID 3443096, PMID 2061311, PMID 14702039, PMID 1973834, PMID 7908801, PMID 7999802, PMID 1974457

Pathway: Disulfiram Action Pathway (SMP0000429, PW000431)